ModelSEED biochemistry: compounds

PROTEIN-L-BETA-ISOSPARTATE-METHYL-ESTERS (cpd27818): formula C5H7NO3R2, charge 0; SMILES *NC(CC(*)=O)C(=O)OC; synonyms a protein L-beta-isoaspartate alpha-methyl ester; MetaCyc PROTEIN-L-BETA-ISOSPARTATE-METHYL-ESTERS; reaction: S-Adenosyl-L-methionine + PROTEIN-L-BETA-ISOASPARTATES <=> S-Adenosyl-homocysteine + H+ + PROTEIN-L-BETA-ISOSPARTATE-METHYL-ESTERS (rxn17436)
PROTEIN-L-CITRULLINE (cpd27819): formula C6H12N3O2R2, charge 1; SMILES *[NH2+][C@@H](CCCNC(N)=O)C(*)=O; synonyms L-citrulline residue; a [protein]-L-citrulline; MetaCyc PROTEIN-L-CITRULLINE; ChEBI 83397; reaction: H2O + Protein-L-Arginines <=> NH3 + PROTEIN-L-CITRULLINE (rxn20621)
pteridine-ring (cpd27822): formula C6H4N4, charge 0, mass 132.124; MetaCyc PTERIDINE-RING
purine-ring (cpd27823): formula C5H4N4, charge 0, mass 120.113; MetaCyc PURINE-RING
pyridine-ring (cpd27826): formula C5H5N, charge 0, mass 79.101; MetaCyc PYRIDINE-RING
pyrimidine-ring (cpd27827): formula C4H4N2, charge 0, mass 80.089; SMILES c1cncnc1; InChIKey CZPWVGJYEJSRLH-UHFFFAOYSA-N; synonyms 1,3-diazin; m-diazine; metadiazine; pyrimidine; MetaCyc PYRIMIDINE-RING
pyrophosphate-group (cpd27828): formula HO7P2, charge 0, mass 174.951; synonyms a pyrophosphate group; MetaCyc PYROPHOSPHATE-GROUP
pyrrolidine (cpd27829): formula C4H10N, charge 1, mass 71.0; SMILES C1CC[NH2+]C1; InChIKey RWRDLPDLKQPQOW-UHFFFAOYSA-O; synonyms tetrahydropyrrol; MetaCyc PYRROLIDINE
Palmitoyl-Myelin-proteolipids (cpd27831): synonyms O-palmitoyl-[myelin proteolipid]; MetaCyc Palmitoyl-Myelin-proteolipids; reaction: Palmitoyl-CoA + Myelin-proteolipids <=> CoA + Palmitoyl-Myelin-proteolipids (rxn17444)
Palmitoyl-proteins (cpd27832): synonyms a palmitoyl-[protein]; MetaCyc Palmitoyl-proteins; reaction: H2O + Palmitoyl-proteins <=> Palmitate + General-Protein-Substrates (rxn17812)
Peptide-3-hydroxy-L-Aspartates (cpd27836): formula C4H5NO4R2, charge 0; SMILES *[NH2+][C@H](C(*)=O)C(O)C(=O)[O-]; synonyms (2S)-3-hydroxyaspartate residue; 3-hydroxy-L-aspartate residue; a [protein]-3-hydroxy-L-aspartate; a peptide 3-hydroxy-L-aspartate; MetaCyc Peptide-3-hydroxy-L-Aspartates; ChEBI 17427; reaction: O2 + 2-Oxoglutarate + Protein-L-Aspartates <=> CO2 + Succinate + Peptide-3-hydroxy-L-Aspartates (rxn20511)
Peptide-Group (cpd27838): synonyms a peptide; a peptide group; MetaCyc Peptide-Group; reaction: H2O + synaptobrevin <=> Peptide-Group (rxn18154)
Peptidoglycan-With-Cleaved-Nac (cpd27842): formula C82H129N6O21P2R, charge -4; SMILES *[C@H](NC(=O)[C@@H](CCC(=O)[O-])NC(=O)[C@H](C)NC(=O)[C@@H](C)O[C@H]1[C@H](O)[C@@H](CO)O[C@H](OP(=O)([O-])OP(=O)([O-])OC/C(C)=C/CC/C(C)=C/CC/C(C)=C/CC/C(C)=C\CC/C(C)=C\CC/C(C)=C\CC/C(C)=C\CC/C(C)=C\CC/C(C)=C\CC/C(C)=C\CC/C(C)=C\C)[C@@H]1NC(C)=O)C(=O)N[C@H](C)C(=O)N[C@H](C)C(=O)[O-]; MetaCyc Peptidoglycan-With-Cleaved-Nac; reaction: H2O + Peptidoglycans <=> N-Acetyl-D-glucosamine + Peptidoglycan-With-Cleaved-Nac (rxn17945)
Phos-G-protein-coupled-receptors (cpd27854): synonyms [G-protein-coupled receptor] phosphate; a phosphorylated G protein-coupled receptor; MetaCyc Phos-G-protein-coupled-receptors; reaction: ATP + G-protein-coupled-receptors <=> ADP + Phos-G-protein-coupled-receptors (rxn17685)
Phospho-3-Methyl-2-Oxobut-Dehydrogenases (cpd27857): synonyms a phosphorylated-3-methyl-2-oxobutanoate dehydrogenase; MetaCyc Phospho-3-Methyl-2-Oxobut-Dehydrogenases; reaction: H2O + Phospho-3-Methyl-2-Oxobut-Dehydrogenases <=> Phosphate + 3-Methyl-2-Oxobut-Dehydrogenases (rxn17852)
Phospho-DNA-directed-RNA-polymerases (cpd27858): synonyms phospho-[DNA-directed RNA-polymerase]; MetaCyc Phospho-DNA-directed-RNA-polymerases; reaction: ATP + DNA-directed-RNA-polymerases <=> ADP + Phospho-DNA-directed-RNA-polymerases (rxn20791)
Phospho-ERK (cpd27859): MetaCyc Phospho-ERK; reaction: 2 ATP + ERK <=> 2 ADP + Phospho-ERK (rxn26991)
Phospho-MEK (cpd27860): MetaCyc Phospho-MEK; reaction: 2 ATP + MAP-kinase-MEK <=> 2 ADP + Phospho-MEK (rxn26992)
Phospho-Microsomal-membrane-proteins (cpd27861): synonyms a phosphorylated microsomal-membrane-protein; phospho-[microsomal-membrane-protein]; MetaCyc Phospho-Microsomal-membrane-proteins; reaction: Triphosphate + Microsomal-membrane-proteins <=> PPi + Phospho-Microsomal-membrane-proteins (rxn17730)
Phosphomannans (cpd27866): formula C36H61O34PR, charge -1; SMILES *OP(=O)([O-])O[C@H]1O[C@H](CO[C@H]2O[C@H](CO)[C@@H](O)[C@H](O)[C@@H]2O[C@H]2O[C@H](CO)[C@@H](O)[C@H](O)[C@@H]2O[C@H]2O[C@H](CO)[C@@H](O)[C@H](O[C@H]3O[C@H](CO)[C@@H](O)[C@H](O)[C@@H]3O)[C@@H]2O)[C@@H](O)[C@H](O)[C@@H]1O[C@H]1O[C@H](CO)[C@@H](O)[C@H](O)[C@@H]1O; synonyms a phosphomannan; phosphomannan backbone; MetaCyc Phosphomannans
Phosphorylated-Caldesmon-Proteins (cpd27869): formula O4PR, charge -1; SMILES [O-][P](=O)(=O)O*; synonyms a caldesmon phosphate; MetaCyc Phosphorylated-Caldesmon-Proteins; reaction: H2O + Phosphorylated-Caldesmon-Proteins <=> Phosphate + Caldesmon-Proteins (rxn19249)
Phosphorylated-IkB-proteins (cpd27870): synonyms a phosphorylated IkappaB protein; an IkappaB phosphoprotein; MetaCyc Phosphorylated-IkB-proteins; reaction: ATP + IkB-proteins <=> ADP + Phosphorylated-IkB-proteins (rxn17681)
Phosphorylated-receptor-proteins (cpd27872): MetaCyc Phosphorylated-receptor-proteins; reaction: ATP + Receptor-proteins <=> ADP + Phosphorylated-receptor-proteins (rxn17691)
Phosphorylated-tyrosine-3-monooxygenases (cpd27873): synonyms phospho- [tyrosine-3-monooxygenase]; phosphorylated [tyrosine-3-monooxygenase]; MetaCyc Phosphorylated-tyrosine-3-monooxygenases; reaction: ATP + Tyrosine-3-monooxygenases <=> ADP + Phosphorylated-tyrosine-3-monooxygenases (rxn17693)
Phosphoserines (cpd27874): formula C3H6NO6P, charge -2, mass 185.0; SMILES [NH3+]C(COP(=O)([O-])[O-])C(=O)[O-]; InChIKey BZQFBWGGLXLEPQ-UHFFFAOYSA-L; synonyms L(or D)-O-phosphoserine; MetaCyc Phosphoserines; reaction: H2O + Phosphoserines => Phosphate + Serines (rxn20629)
Phosphotropomyocins (cpd27875): synonyms an O-phosphotropomyocin; MetaCyc Phosphotropomyocins; reaction: ATP + Tropomyocins <=> ADP + Phosphotropomyocins (rxn27393)
Picornavirus-Polyprotein-Fragments (cpd27877): synonyms picornavirus polyprotein fragment; MetaCyc Picornavirus-Polyprotein-Fragments; reaction: H2O + picornavirus-polyprotein <=> Picornavirus-Polyprotein-Fragments (rxn18125)
Plant-Ceramides-II (cpd27880): formula C19H38NO3R, charge 0; SMILES *C(=O)N[C@@H](CO)[C@H](O)CCCCCCCCCCCCCCC; MetaCyc Plant-Ceramides-II; reaction: Plant-Ceramides-I <=> Plant-Ceramides-II (rxn24447)
Plant-Ceramides-IV (cpd27882): formula C19H36NO4R, charge 0; SMILES *C(=O)N[C@@H](CO)[C@H](O)[C@H](O)CCCC=CCCCCCCCCC; synonyms a (4R)-4-hydroxysphing-8-enine ceramide; a plant ceramide (IV); MetaCyc Plant-Ceramides-IV; reaction: Plant-Ceramides-III <=> 2 H+ + Plant-Ceramides-IV (rxn24450)
Poliovirus-Polyprotein-Fragments (cpd27886): synonyms poliovirus polyprotein fragment; MetaCyc Poliovirus-Polyprotein-Fragments; reaction: H2O + poliovirus-polyprotein <=> Poliovirus-Polyprotein-Fragments (rxn18124)
Poly-3-hydroxyoctanoate (cpd27887): formula C24H42O7R, charge -1; SMILES *O[C@H](CCCCC)CC(=O)O[C@H](CCCCC)CC(=O)O[C@H](CCCCC)CC(=O)[O-]; MetaCyc Poly-3-hydroxyoctanoate; reaction: H2O <=> Poly-3-hydroxyoctanoate (rxn17782)
Poly-6-Phosphogluco-Maltodextrins (cpd27888): formula C18H28O15R4, charge 0; SMILES *OC[C@H]1O[C@H](O[C@H]2[C@H](O)[C@@H](O)[C@@H](O[C@H]3[C@H](O)[C@@H](O)C(O)O[C@@H]3CO*)O[C@@H]2CO*)[C@H](O)[C@@H](O)[C@@H]1*; synonyms [Gln](n)[Glc6-P](m); a poly-6-phosphogluco-maltodextrin; MetaCyc Poly-6-Phosphogluco-Maltodextrins; reaction: H2O + ATP + 6-Phosphogluco-Maltodextrins <=> Phosphate + AMP + Poly-6-Phosphogluco-Maltodextrins (rxn22522)
Poly-ADP-Riboses (cpd27890): formula C45H57N15O40P6R2, charge -6, mass 1100.0; SMILES *O[C@@H]1O[C@H](COP(=O)([O-])OP(=O)([O-])OC[C@H]2O[C@@H](n3cnc4c(N)ncnc43)[C@H](O[C@@H]3O[C@H](COP(=O)([O-])OP(=O)([O-])OC[C@H]4O[C@@H](n5cnc6c(N)ncnc65)[C@H](O[C@@H]5O[C@H](COP(=O)([O-])OP(=O)([O-])OC[C@H]6O[C@@H](n7cnc8c(N)ncnc87)[C@H](O*)[C@@H]6O)[C@@H](O)[C@H]5O)[C@@H]4O)[C@@H](O)[C@H]3O)[C@@H]2O)[C@@H](O)[C@H]1O; synonyms a poly(ADP-D-ribose); MetaCyc Poly-ADP-Riboses; reaction: H2O + Poly-ADP-Riboses <=> ADPribose + Oligo-ADP-Rib (rxn17924)
Poly-Gamma-Glutamylcysteine-Glycines (cpd27892): formula C18H26N5O10RS2, charge -2; SMILES *[NH2+][C@@H](CCC(=O)N[C@@H](CS)C(=O)N[C@@H](CCC(=O)N[C@@H](CS)C(=O)NCC(=O)[O-])C(=O)[O-])C(=O)[O-]; synonyms a phytochelatin; a poly-[gamma-glutamylcysteine]-glycine; MetaCyc Poly-Gamma-Glutamylcysteine-Glycines
Poly-Hydroxybutyrate (cpd27893): formula C12H18O7R, charge -1, mass 88.0; SMILES *O[C@H](C)CC(=O)O[C@H](C)CC(=O)O[C@H](C)CC(=O)[O-]; synonyms 2-methyl-3-ketobutyrate; PHB; a poly-beta-hydroxybutanoate; a poly-beta-hydroxybutyrate; poly-3-hydroxybutyrate; poly-[(R)-3-hydroxybutanoate]; polyhydroxybutyrate; MetaCyc Poly-Hydroxybutyrate
Polyisoprenyl-Diphosphates (cpd27895): formula C5H9O7P2R, charge -2; SMILES *C/C(C)=C/COP(=O)([O-])OP(=O)([O-])O; synonyms a polyisoprenyl diphosphate; MetaCyc Polyisoprenyl-Diphosphates; reaction: 4-Hydroxybenzoate + Polyisoprenyl-Diphosphates <=> PPi + H+ + 4-Hydroxy-3-polyprenylbenzoates (rxn21732)
Polyphosphates (cpd27899): formula HO9P3R, charge -3; SMILES *P(=O)([O-])OP(=O)([O-])OP(=O)([O-])O; synonyms a polyphosphate; linear polyphosphates; MetaCyc Polyphosphates; reaction: H2O + Polyphosphates <=> OLIGOPHOSPHATE (rxn19650)
Polysaccharides-mannuronate-residues (cpd27901): formula C6H8O7R, charge -1; SMILES *OC1O[C@H](C(=O)[O-])[C@H](O)[C@H](O)[C@@H]1O; synonyms polysaccharides containing beta-D-mannuronate residues; MetaCyc Polysaccharides-mannuronate-residues; reaction: Polysaccharides-mannuronate-residues <=> H2O + Oligosaccharides-4-deoxy-L-erythrohex (rxn18953)
Polysaccharides-with-L-guluronates (cpd27902): formula C6H8O7R, charge -1; SMILES *OC1O[C@@H](C(=O)[O-])[C@@H](O)[C@H](O)[C@@H]1O; synonyms polysaccharides containing a terminal alpha-L-guluronate group; MetaCyc Polysaccharides-with-L-guluronates; reaction: Polysaccharides-with-L-guluronates <=> H2O + CPD-12981 (rxn18939)
Porphyran-With-Anhydrogalactose-Residues (cpd27904): formula C25H38O19R2, charge 0; SMILES *O[C@@H]1O[C@@H]2CO[C@H]([C@@H]1O)[C@@H]2O[C@@H]1O[C@H](CO)[C@H](O)[C@H](O[C@@H]2O[C@@H]3CO[C@H]([C@@H]2O)[C@@H]3O[C@@H]2O[C@H](COC)[C@H](O)[C@H](O*)[C@H]2O)[C@H]1O; synonyms a methylated agarose; a porphyran with 3,6-anhydrogalactose residue; MetaCyc Porphyran-With-Anhydrogalactose-Residues; reaction: Porphyrans <=> Sulfate + H+ + Porphyran-With-Anhydrogalactose-Residues (rxn17645)
PqqA-Cleaved-C-terminus (cpd27906): synonyms a cleaved PqqA peptide C-terminus; MetaCyc PqqA-Cleaved-C-terminus; reaction: 4 H2O + PqqA-Proteins-with-linked-Glu-Tyr <=> 2-amino-4-[5-(2-amino-2-carboxylatoethyl)-2-hydroxyphenyl]pentanedioate + PqqA-Cleaved-C-terminus + PqqA-Cleaved-N-terminus + TRIPEPTIDES (rxn21462)
PqqA-Cleaved-N-terminus (cpd27907): synonyms a cleaved PqqA peptide N-terminus; MetaCyc PqqA-Cleaved-N-terminus; reaction: 4 H2O + PqqA-Proteins-with-linked-Glu-Tyr <=> 2-amino-4-[5-(2-amino-2-carboxylatoethyl)-2-hydroxyphenyl]pentanedioate + PqqA-Cleaved-C-terminus + PqqA-Cleaved-N-terminus + TRIPEPTIDES (rxn21462)
Pre-crRNAs (cpd27910): synonyms pre-crRNA; MetaCyc Pre-crRNAs; reaction: Pre-crRNAs <=> crRNAs (rxn26346)
Precursor-of-hydrogenase-3 (cpd27913): MetaCyc Precursor-of-hydrogenase-3; reaction: H2O + a-precursor-of-large-subunit-of-hydrogen <=> C-terminal-32-aminoacid-Peptides + Precursor-of-hydrogenase-3 (rxn26047)
Pro-tRNA-2-O-MeCytidine4 (cpd27916): formula C10H13N3O11P2R2, charge -2; SMILES *OP(=O)([O-])OC[C@H]1O[C@@H](n2ccc(N)nc2=O)[C@H](OC)[C@@H]1OP(=O)([O-])O*; synonyms a 2'-O-methylcytidine4 in tRNAPro; MetaCyc Pro-tRNA-2-O-MeCytidine4; reaction: S-Adenosyl-L-methionine + Pro-tRNA-Cytidine4 <=> S-Adenosyl-homocysteine + H+ + Pro-tRNA-2-O-MeCytidine4 (rxn22937)